4-aminobutanoate degradation II

Organisms with evidence: Escherichia coli str. K-12 substr. MG1655, Saccharomyces cerevisiae, Pseudomonas fluorescens, Cupriavidus necator H16, Homo sapiens, Cupriavidus necator, Picosynechococcus sp. PCC 7002, Mycobacterium tuberculosis H37Rv, Paenarthrobacter nicotinovorans
Source: MetaCyc

Identifier: PWY-6537
Synonyms: 4-aminobutanoate degradation II,4-aminobutyrate degradation II,4-aminobutanoic acid degradation II
Pathway class: 4-Aminobutanoate Degradation
Part of: superpathway of 4-aminobutanoate degradation
Linked pathways: 4-aminobutanoate -> L-glutamate degradation IX (via 4-aminobutanoate)
Expected taxonomic range: Fungi; Bacteria

Steps:
1. 4-aminobutanoate + 2-oxoglutarate <=> succinate semialdehyde + L-glutamate (EC 2.6.1.19; GABATRANSAM-RXN)
   enzyme: 4-aminobutyrate transaminase [Escherichia coli], encoded by gabT (b2662); cofactors: pyridoxal 5'-phosphate; inhibited by phenylhydrazine, carboxymethoxylamine, N-ethylmaleimide, Hg2+, 5,5'-dithio-bis-2-nitrobenzoate, gabaculine, hydroxylamine; located in cytosol
   enzyme: gamma-aminobutyrate transaminase [Saccharomyces cerevisiae], encoded by UGA1 (YGR019W); cofactors: pyridoxal 5'-phosphate
   enzyme: 4-aminobutyrate transaminase [Pseudomonas fluorescens], encoded by gabT (Q4KKA1)
   enzyme: 4-aminobutyrate aminotransferase [Escherichia coli], encoded by puuE (b1302); cofactors: pyridoxal 5'-phosphate; located in cytosol
   enzyme: 4-aminobutyrate aminotransferase [Ralstonia eutropha], encoded by gabT (Q0K2K2)
   enzyme: 4-aminobutyrate aminotransferase [Homo sapiens], encoded by ABAT (P80404); cofactors: pyridoxal 5'-phosphate; inhibited by vigabatrin; located in mitochondrial lumen
2. succinate semialdehyde + NADP+ + H2O => succinate + NADPH + 2 H+ (EC 1.2.1.79; SUCCSEMIALDDEHYDROG-RXN)
   enzyme: succinate semialdehyde dehydrogenase [Cupriavidus necator], encoded by gabD (Q9RBF6)
   enzyme: succinate-semialdehyde dehydrogenase [Synechococcus sp. PCC 7002], encoded by SYNPCC7002_A2771 (B1XMM6)
   enzyme: succinate-semialdehyde dehydrogenase [Mycobacterium tuberculosis], encoded by gabD1 (Rv0234c); activated by Mg2+ (allosteric)
   enzyme: succinate-semialdehyde dehydrogenase (NADP+) [Arthrobacter nicotinovorans], encoded by sad (ORF39)
   enzyme: succinate semialdehyde dehydrogenase (NADP+) [Escherichia coli], encoded by gabD (b2661); inhibited by 3-methylbenzaldehyde (competitive); located in cytosol

Genes (8): gabT, UGA1, puuE, ABAT, gabD, SYNPCC7002_A2771, gabD1, sad
